(5Z,8Z,11Z,14Z)-eicosatetraenoate + L-phenylalanine = N-(5Z,8Z,11Z,14Z-eicosatetraenoyl)-L-phenylalanine + H2O
Rhea reaction RHEA:51312

Left side:
- (5Z,8Z,11Z,14Z)-eicosatetraenoate [arachidonate]: CHEBI:32395; formula C20H31O2, charge -1; SMILES CCCCC/C=C\C/C=C\C/C=C\C/C=C\CCCC(=O)[O-]
- L-phenylalanine [L-phenylalanine zwitterion]: CHEBI:58095; formula C9H11NO2, charge 0; SMILES [NH3+][C@@H](Cc1ccccc1)C(=O)[O-]
Right side:
- N-(5Z,8Z,11Z,14Z-eicosatetraenoyl)-L-phenylalanine [N-arachidonoyl-L-phenylalaninate]: CHEBI:134022; formula C29H40NO3, charge -1; SMILES CCCCC/C=C\C/C=C\C/C=C\C/C=C\CCCC(=O)N[C@@H](Cc1ccccc1)C(=O)[O-]
- H2O [water]: CHEBI:15377; formula H2O, charge 0; SMILES O
Reaction SMILES (left to right): CCCCC/C=C\C/C=C\C/C=C\C/C=C\CCCC(=O)[O-].[NH3+][C@@H](CC1=CC=CC=C1)C(=O)[O-]>>CCCCC/C=C\C/C=C\C/C=C\C/C=C\CCCC(=O)N[C@@H](CC1=CC=CC=C1)C(=O)[O-].[H]O[H]
Status: approved, chemically balanced.
Gene Ontology function: GO:0004046 aminoacylase activity
Specific form of: an N-acyl-L-phenylalanine + H2O = L-phenylalanine + a fatty acid (RHEA:64112)

Enzymes curated in Swiss-Prot (7 proteins, 6 organisms):
- Mus musculus (Mouse): Pm20d1, N-fatty-acyl-amino acid synthase/hydrolase PM20D1 (Q8C165; physiological direction left-to-right and right-to-left; experimental; PMID:32271712)
- Bos taurus (Bovine): PM20D1, N-fatty-acyl-amino acid synthase/hydrolase PM20D1 (Q2T9M7; physiological direction left-to-right and right-to-left; by similarity)
- Danio rerio (Zebrafish) (Brachydanio rerio): pm20d1.2, N-fatty-acyl-amino acid synthase/hydrolase PM20D1.2 (Q08BB2; physiological direction left-to-right and right-to-left; by similarity); pm20d1.1, N-fatty-acyl-amino acid synthase/hydrolase PM20D1.1 (Q32LT9; physiological direction left-to-right and right-to-left; by similarity)
- Gallus gallus (Chicken): PM20D1, N-fatty-acyl-amino acid synthase/hydrolase PM20D1 (Q5ZL18; physiological direction left-to-right and right-to-left; by similarity)
- Homo sapiens (Human): PM20D1, N-fatty-acyl-amino acid synthase/hydrolase PM20D1 (Q6GTS8; physiological direction left-to-right and right-to-left; by similarity)
- Xenopus tropicalis (Western clawed frog) (Silurana tropicalis): pm20d1, N-fatty-acyl-amino acid synthase/hydrolase PM20D1 (Q08BT9; physiological direction left-to-right and right-to-left; by similarity)

Literature: PMID:32271712, PMID:27374330
